Pathway figure: Muscle Wasting Diseases: Novel Targets and Treatments
Paper: Muscle Wasting Diseases: Novel Targets and Treatments. Regula Furrer, et al. Annu Rev Pharmacol Toxicol. 2019 Jan 6;59:315-339. PMC6701981, F1
Automatic matches of the figure's words to Homo sapiens gene names (unchecked): IGF1, IGF1R, IRS1, GHR, AR, STAT3, SOCS3, TFEB, MSTN, SMAD2, SMAD3, KLF15, BCAT2, TNF

Caption: Several classes of drugs are tested in clinical trials aimed at either inhibiting catabolic signaling (drug name red) and thereby reducing protein degradation (orange), or stimulating anabolic pathways (drug name green) and thereby increasing protein synthesis (blue). Activation via IGF-1, but also other upstream signals such as GH, androgens or β2-agonist, stimulate the PI3K – Akt – mTOR pathway and, as a consequence, protein synthesis is increased. In addition, Akt suppresses protein degradation by phosphorylating FoxO and thereby reducing its transcriptional activity. Several catabolic pathways do not only contribute to muscle atrophy by increasing the expression of E3 ligases MAFbx and MuRF1 via the transcription factors FoxO, TFEB or NF-κB, which all stimulate protein degradation, but also by inhibiting PI3K – Akt signaling and thereby reduce protein synthesis. MSTN is a major negative regulator of muscle mass by inhibiting Akt signaling. The multi-factorial nature of secondary muscle wasting and the different signaling pathways involved in muscle atrophy aggravates the development of effective drugs. Abbreviations not mentioned in the text: T = testosterone; GC = glucocorticoid
